Chlorothricin biosynthetic gene cluster (DoBISCUIT)

Organism: Streptomyces antibioticus; strain DSM 40725

Genes, in cluster order
- orf(-3) (Chth_00010, DQ116941 672-1, -): putative acetyltransferase. 5.1 general function
- orf(-2) (Chth_00020, DQ116941 1300-890, -): hypothetical protein. 5.4 hypothetical protein
- orf(-1) (Chth_00030, DQ116941 2256-2876, +): hypothetical protein. 5.4 hypothetical protein
- orf(0) (Chth_00040, DQ116941 3726-2986, -): hypothetical protein. 5.4 hypothetical protein
- chlC7 (Chth_00050, DQ116941 5169-3934, -): putative glycosyltransferase. 2.3 modification addition of sugar moiety
- chlB1 (Chth_00060, DQ116941 10470-5200, -): polyketide synthase 6-methylsalicylic acid synthase. iterative 5-chloro-6-methyl-O-methylsalicylic acid; 1.1 PKS; EC 2.3.1.165
  note: type I PKS
  modules and substrates: B1 acetyl-CoA; malonyl-CoA
  domain order (lower case is inactive): KS - AT - TH - KR - ACP
  PMID 16793515: Genetic characterization of the chlorothricin gene cluster as a model for spirotetronate antibiotic biosynthesis. (Chem Biol. , 2006) PMID 16677607: Cloning and characterization of a bacterial iterative type I polyketide synthase gene encoding the 6-methylsalicyclic acid synthase. (Biochem Biophys Res Commun. , 2006) PMID 20534347: Insights into bacterial 6-methylsalicylic acid synthase and its engineering to orsellinic acid synthase for spirotetronate generation. (Chem Biol. , 2010) PMID 26833898: Insights into 6-Methylsalicylic Acid Bio-assembly by Using Chemical Probes. (Angew Chem Int Ed Engl. , 2016) Curator's comment: [PMID: 16793515](2006) chlorothricin(CHL) gene clusterに関する文献。 chlB1(1,756 aa): Type I PKS: KS-AT-KR-DH-ACP chlB1にはtype I PKS domainが存在することが示されており、chlB1の不活化変異株を作成し、その生産物をLC-MS, HR-MSを使って、CHLではなく、methylsalicylic acid moietyが欠損しているdesmethylsalicyloyl CHL(DM-CHL)であることを確認している。 また、このchlB1不活化変異株にchlB1遺伝子を相補すると、DM-CHLはCHLへと変換されることをHPLCで精製してLC-MSを使うことで確認している。 --- [PMID: 16677607](2006) abstract 6-methylsalicylic acid synthaseとして機能するiterative type I PKS gene chlB1のクローニング、配列解析、特徴づけ。 --- [PMID:20534347](2010) ChlB1をS. albusで発現し、6-methylsalicylic acid(6-MSA)が発現されていることをHPLC-MSで確認。 site-specific mutagenesisによるChlB1のDH and KR domainsの機能的解析。 DH domain不活化株TL1072(H947A)は6-MSA非産生、(H947F)は少ないけど6-MSA産生あり。 ChlB1-DH domainのdehydration活性は重要だが、6-MSAを産生するのに不可欠でないかもしれない。 KR domain不活化株TL1076 (Y1540F) は、6-MSAのC-2が非還元のorsellinic acid蓄積。 --- [PMID: 26833898](2016) 6-methyl
- chlB4 (Chth_00070, DQ116941 11893-10544, -): putative halogenase. 5-chloro-6-methyl-O-methylsalicylic acid; 3.4 other modification
- chlB2 (Chth_00080, DQ116941 12179-11913, -): acyl carrier protein. 5-chloro-6-methyl-O-methylsalicylic acid modification base; 3.4 other modification
  note: discrete ACP
  PMID 16793515: Genetic characterization of the chlorothricin gene cluster as a model for spirotetronate antibiotic biosynthesis. (Chem Biol. , 2006) PMID 19266533: Dissection of two acyl-transfer reactions centered on acyl-S-carrier protein intermediates for incorporating 5-chloro-6-methyl-O-methylsalicyclic acid into chlorothricin. (Chembiochem. , 2009) Curator's comment: [PMID: 16793515](2006) chlorothricin(CHL) gene clusterに関する文献。 chlB2(88 aa): discrete ACP chlB2 自体の機能解析は行われていないが、相同性よりdiscrete ACP proteinであると予想している。 --- [PMID: 19266533](2009) 異種性発現、精製したChlB1 ACP domain, ChlB2, ChlB3, ChlB6を使い、ChlB1(PKS)-ACPからChlB2(ACP)への6-methylsalicylyl transferがChlB3によるものであり、ChlB6ではできないことをHPLCで確認している。6-methylsalicylic acid(6-MSA)では活性が検出されないので、ChlB1(PKS)-ACPから6-MSAとして放出されることなく、直接ChlB2(ACP)へ移動される。 Related Reference ACC Q9X3R0 NITE Pyolu_00030 PmId PMID 11880032: Conversion of L-proline to pyrrolyl-2-carboxyl-S-PCP during undecylprodigiosin and pyoluteorin biosynthesis. (Chem Biol. , 2002) Curator's comment: <PltL, Pseudomonas fluorescens, BLAST 6; id=36%> PltLをクローニング、E.coliで過剰発現。非特異的なB.subtilisのPPTaseであるSfpと共に発現するとholo-PCPが得られた。 holo-PCP(PltL)がPltFによってaminoacylateされることも確認。
- chlB3 (Chth_00090, DQ116941 13289-12246, -): 6-methylsalicylyltransferase. 5-chloro-6-methyl-O-methylsalicylic acid modification base; 3.4 other modification
- chlH (Chth_00100, DQ116941 13750-13337, -): hypothetical protein. 5.4 hypothetical protein
- chlB5 (Chth_00110, DQ116941 13782-14498, +): hypothetical protein. 5-chloro-6-methyl-O-methylsalicylic acid; 5.4 hypothetical protein
- chlB6 (Chth_00120, DQ116941 14736-15794, +): 5-chloro-6-methyl-O-methylsalicylyltransferase. 5-chloro-6-methyl-O-methylsalicylic acid; 3.4 other modification
- chlC5 (Chth_00130, DQ116941 16608-15865, -): putative NDP-hexose C-4 ketoreductase. D-olivose; 2.3 modification addition of sugar moiety
- chlC4 (Chth_00140, DQ116941 17666-16671, -): putative NDP-hexose C-3 ketoreductase. D-olivose; 2.3 modification addition of sugar moiety
  note: 3-ketoreductase
  PMID 16793515: Genetic characterization of the chlorothricin gene cluster as a model for spirotetronate antibiotic biosynthesis. (Chem Biol. , 2006) Curator's comment: chlorothricin(CHL) gene clusterに関する文献。 chlC4(331 aa): 3-ketoreductase chlC4自体の機能実験は行われていないが、相同性よりequatorial配置のC-3 OH基をもたらす 3-ketoreductaseであると予想されている。 Related Reference ACC Q9ALN5 NITE Spino_00080 PmId PMID 18345667: In vitro characterization of the enzymes involved in TDP-D-forosamine biosynthesis in the spinosyn pathway of Saccharopolyspora spinosa. (J Am Chem Soc. , 2008) Curator's comment: <Probable NDP-hexose-3-ketoreductase(spnN), Saccharopolyspora spinosa, BLAST 25; id=50%> Saccharopolyspora spinosaにおけるdTDP-D-forosamine生合成に関与する遺伝子を同定した文献。 NAD(P)H-dependent dTDP-3,4-diketo-2,6-dideoxy-D-glucose 3-ketoreductase_SpnN dTDP-D-glucose, RfbB(dTDP-D-glucose→dTDP-4-keto-6-deoxy-D-glucose), TylX3(SpnNの1つ前の反応を担うSpnOのhomologue), SpnN, and NADPHをインキュベーションしてできた産物がdTDP-4-keto-2,6-dideoxy-D-glucoseであることをHPLC chromatogram、1H NMR spectrumなどで確認している。NADPHはNADHの2倍速く消費されるので、おそらくNADPH-dependentである。
- chlC3 (Chth_00150, DQ116941 19014-17698, -): putative NDP-hexose 2,3-dehydratase. D-olivose; 2.3 modification addition of sugar moiety
  note: 2,3-dehydratase
  PMID 16793515: Genetic characterization of the chlorothricin gene cluster as a model for spirotetronate antibiotic biosynthesis. (Chem Biol. , 2006) Curator's comment: chlorothricin(CHL) gene clusterに関する文献。 chlC3(438 aa): 2,3-dehydratase chlC3自体の機能実験は行われていないが、相同性よりdNDP-hexose dehydrataseと予想されており、2,3-dehydratationを行って、3-ketoreductaseをエンコードしていると予想されているchlC4と共にalpha, beta-unsaturated 4-ketosugarを形成するとされている。 Related Reference ACC Q9ALN6 NITE Spino_00070 PmId PMID 18345667: In vitro characterization of the enzymes involved in TDP-D-forosamine biosynthesis in the spinosyn pathway of Saccharopolyspora spinosa. (J Am Chem Soc. , 2008) Curator's comment: <Probable NDP-hexose-2,3-dehydratase(spnO), Saccharopolyspora spinosa, BLAST 21; id=49%> Forosamine合成の初期段階でNDP-4-keto-6-deoxy-glucoseの2,3位の脱水反応を行う。 使用している株はNRRL 18537. dTDP-4-keto-6-deoxy-D-glucose 2,3-dehydratase_SpnO dTDP-D-glucose, RfbB(dTDP-D-glucose→dTDP-4-keto-6-deoxy-D-glucose), and either NADH or NADPHと一緒にSpnO and SpnNをインキュベートし、NAD(P)Hの消費量をフォローしてtandem reactionを測定。SpnO or SpnNのどちらかを欠いた場合、消費が見られなかった。 dTDP-3,4-diketo-2,6-dideoxy-D-glucoseは不安定で急速にdTDP and maltolに分解してしまうため、SpnOのみの触媒効率は定量できていない。 -- SpnNはdTDP-3,4-diketo-2,6-dideoxy-D-glucose 3-ketoreductaseであることが他で報告されている。
- chlI (Chth_00160, DQ116941 19374-19162, -): putative acyl-CoA carboxylase epsilon subunit. 2.1 modification addition of extender units
- chlJ (Chth_00170, DQ116941 21002-19395, -): putative acyl-CoA carboxylase beta subunit. 2.1 modification addition of extender units
- chlF1 (Chth_00180, DQ116941 21139-21747, +): TetR family transcriptional regulator. 4.1 transcriptional regulator
- chlG (Chth_00190, DQ116941 21904-23370, +): putative drug resistance transporter. 4.3 transport
  note: export protein
  PMID 16793515: Genetic characterization of the chlorothricin gene cluster as a model for spirotetronate antibiotic biosynthesis. (Chem Biol. , 2006) Curator's comment: chlorothricin(CHL) gene clusterに関する文献。 chlG(488 aa): export protein chlG 自体の機能実験は行われておらず、相同性よりgeneral family transporterとの相同性を持つ事が示されているが、CHLは菌糸体の超音波粉砕物より抽出されることから、生産されたCHLは効果的に菌体外へは出ていないのかもしれないと記載している。 Related Reference ACC P42670 PmId PMID 7916693: The pur8 gene from the pur cluster of Streptomyces alboniger encodes a highly hydrophobic polypeptide which confers resistance to puromycin. (Eur J Biochem. , 1993) Curator's comment: <Puromycin resistance protein pur8, Streptomyces alboniger, BLAST 圏外; id=27%> Streptomyces albonigerにおけるpur cluster 中に新規のpuromycin-resistance determinant (pur8)を同定した文献。pur8遺伝子のクローニングを行い、Streptomyces lividansで発現させてpuromycin抵抗性が高くなることを確認している。puromycinに高く特異的。TMSs予測は14。 Family/Domain FD IPR004638 Curator's comment: [IPR004638] Drug resistance transporter EmrB/QacA subfamily (Family)
- chlF2 (Chth_00200, DQ116941 24370-23585, -): putative transcriptional regulator. SARP family; 4.1 transcriptional regulator
- chlK (Chth_00210, DQ116941 25179-24379, -): putative type II thioesterase. type II thioesterase; 1.4 Other
  note: type II TE
  PMID 16793515: Genetic characterization of the chlorothricin gene cluster as a model for spirotetronate antibiotic biosynthesis. (Chem Biol. , 2006) Curator's comment: chlorothricin(CHL) gene clusterに関する文献。 chlK(266 aa): typeII TE chlK自体の機能解析は行われておらず、文献中にも特に記載は無い。 Related Reference ACC Q846W2 NITE Monen_00290 PmId PMID 16984884: Identification of NanE as the thioesterase for polyether chain release in nanchangmycin biosynthesis. (Chem Biol. , 2006) Curator's comment: 2nd, 63%, 3e-90 Streptomyces cinnamonensis_monAX Thioesterase [Monen_00290]type II thioesterase 対照実験として。 MonAXはdiketide-SNACを加水分解したが、polyether-SNACを加水分解しなかった。 よって、polyether鎖の放出には関与しない。 ACC Q7BUF9 NITE Rifam_00540 PmId PMID 19103602: Structure and functional analysis of RifR, the type II thioesterase from the rifamycin biosynthetic pathway. (J Biol Chem. , 2009) Curator's comment: 19th, 52%, 4e-63 Amycolatopsis mediterranei_rifR RifR [Rifam_00540]type II thioesterase RifRは、acyl-CoAsよりacyl carrier domainのphosphopantetheinyl armからのacyl unitsをhydrolysisをする(Steady-state kinetics)。 helical lidの運動が、RifR active siteへの基質のアクセスを調節する(立体構造解析)。 RifRはCoA基質よりACP基質への反応を好む。これはtype II thioesteraseがcarrier domainsから異常unitsを除くようなhousekeeping functionsをすると考えられていることに一致する。
- chlC2 (Chth_00220, DQ116941 27064-26081, -): putative dTDP-glucose 4,6-dehydratase. D-olivose; 2.3 modification addition of sugar moiety; EC 4.2.1.46
  note: dDNP-glucose-4,6-dehydratase
  PMID 16793515: Genetic characterization of the chlorothricin gene cluster as a model for spirotetronate antibiotic biosynthesis. (Chem Biol. , 2006) Curator's comment: chlorothricin(CHL) gene clusterに関する文献。 chlC2(327 aa): dNDP-glucose-4,6-dehydratase chlC2自体の機能実験は行われていないが、相同性よりNGDH familyで、dNDP-4-keto-6-deoxyhexoseの形成に関与すると予測している。deoxysugar olivoseの生成に関与。 Related Reference ACC Q9ZGH3 NITE Pikro_00130 PmId PMID 9770448: A gene cluster for macrolide antibiotic biosynthesis in Streptomyces venezuelae: architecture of metabolic diversity. (Proc Natl Acad Sci U S A. , 1998) PMID 14570895: High resolution X-ray structure of dTDP-glucose 4,6-dehydratase from Streptomyces venezuelae. (J Biol Chem. , 2004) Curator's comment: 46th, 64%, 1e-109 Streptomyces venezuelae_desIV [Pikro_00130]dTDP-glucose 4,6-dehydratase(EC 4.2.1.46) -- [PMID: 9770448] DesIV: dTDP-glucose 4,6-dehydratase desI, desII, desIII, desIV, desV, desVI, and desVIII はdeoxysugar生合成を担う。 --- [PMID: 14570895] DesIVの反応産物dTDP-4-keto-6-deoxy-D-glucoseを測定することで酵素活性をみて、activeなDesIV proteinのみを結晶化に使用している。 ACC Q56173 NITE Grana_00110 PmId PMID 7476861: Identification of Streptomyces violaceoruber Tu22 genes involved in the biosynthesis of granaticin. (Mol Gen Genet. , 1995) PMID 9831526: The granaticin biosynthetic gene cluster of Streptomyces violaceoruber Tu22: sequence analysis and expression in a heterologous host. (Chem Biol. , 1998) Curator's comment: 55th, 64%, 1e-108 Streptomyces violaceoruber_graE(gra-orf17) dTDP-glucose 4
- chlC1 (Chth_00230, DQ116941 28145-27078, -): putative glucose-1-phosphate thymidylyltransferase putative dTDP-glucose synthase. D-olivose; 2.3 modification addition of sugar moiety; EC 2.7.7.24
  note: dDNP-glucose synthase
  PMID 16793515: Genetic characterization of the chlorothricin gene cluster as a model for spirotetronate antibiotic biosynthesis. (Chem Biol. , 2006) Curator's comment: chlorothricin(CHL) gene clusterに関する文献。 chlC1(355 aa): dNDP-glucose synthase chlC1自体の機能実験は行われていないが、相同性よりdNDP-glucose synthaseのfamilyであると予測している。deoxysugar olivoseの生成に関与。 Related Reference ACC Q194R4 NITE Mith_00060 PmId PMID 9150235: Cloning and insertional inactivation of Streptomyces argillaceus genes involved in the earliest steps of biosynthesis of the sugar moieties of the antitumor polyketide mithramycin. (J Bacteriol. , 1997) Curator's comment: <DTDP-glucose synthase(mtmD), Streptomyces argillaceus, BLAST 7; id=55%> Streptomyces argillaceusにおけるantitumor polyketide mithramycinのsugar moieties biosynthesis に関与するgenesについての文献。 mtmD, mtmEの二つの遺伝子をクローニングして、それぞれをE. coliで発現させて、それぞれがglucose-1-phosphate:dTTP thymidylyl transferaseとdTDP-D-glucose 4,6-dehydrataseであることを確認している。
- chlC6 (Chth_00240, DQ116941 29477-28263, -): putative glycosyltransferase. 2.3 modification addition of sugar moiety
  note: glycosyltransferase
  PMID 16793515: Genetic characterization of the chlorothricin gene cluster as a model for spirotetronate antibiotic biosynthesis. (Chem Biol. , 2006) Curator's comment: chlorothricin(CHL) gene clusterに関する文献。 chlC6(404 aa): glycosyltransferase chlC6自体の機能実験は行われていないが、相同性よりglycosyl transferase であるとし、deoxysugar moietyをCHL aglyconeに転移させるとしている。 -- CHLには2つのD-olivoseが含まれ、chl clusterにはglycosyltransferase候補ORFも2つある(chlC6, chlC7)。 Related Reference ACC Q70J70 NITE Chro_00280 PmId PMID 16391039: Deoxysugar transfer during chromomycin A3 biosynthesis in Streptomyces griseus subsp. griseus: new derivatives with antitumor activity. (Appl Environ Microbiol. , 2006) Curator's comment: Blast 4th, id40%, 3e-59 Streptomyces griseus subsp. griseus_cmmGIII Glycosyltransferase chromomycin gene clusterにある4つのglycosyltransferase genes (cmmGI, cmmGII, cmmGIII, and cmmGIV)の不活化mutant作製、産物解析。 cmmGIV mutantはpremithramycinone産生。 cmmGIII mutantはpremithramycin A1(premithramycinoneのposition 12aにD-olivose1つあり)産生。 よって、生合成中間体premithramycinoneの12a positionへCmmGIVが1つめ、CmmGIII が2つめのD-olivosyl基を取り込む。 --- CmmGIV (id37%), CmmGI (id38%)とも相同性あり。 どちらも上記の同じ論文で実験的に機能確認されている。 ACC Q194P9 NITE Mith_00260 PmId PMID 10660060: Characterization of two glycosyltransferases involved in early glycosylation steps during biosynthesis of the antitumor polyketide mithramycin by Streptomyces argillaceus. (Mol Gen Genet. , 2000) Curator's comment: 21st, 35%, 2e-44 Streptomyces argillaceus_mtmGIII Glycosyltransferase mtmGII の上流約2kbにある2580bp領域
- chlE1 (Chth_00250, DQ116941 29807-31357, +): putative oxidoreductase. 3.3 modification reduction
- chlA1 (Chth_00260, DQ116941 31481-45580, +): polyketide synthase. 1.1 PKS
  note: type I PKS
  modules and substrates: A0 malonyl-CoA; 1 methylmalonyl-CoA; 2 malonyl-CoA
  domain order (lower case is inactive): KSQ - AT - ACP - KS - AT - DH - KR - ACP - KS - AT - DH - KR - ACP
  PMID 16793515: Genetic characterization of the chlorothricin gene cluster as a model for spirotetronate antibiotic biosynthesis. (Chem Biol. , 2006) Curator's comment: chlorothricin(CHL) gene clusterに関する文献。 chlA1(4,699 aa): typeI PKS: KSQ-AT-ACP-KS-AT-DH-KR-ACP-KS-AT-DH-KR-ACP chlorothricin(CHL)を合成するPKSをコードする。
- chlA2 (Chth_00270, DQ116941 45580-57447, +): polyketide synthase. 1.1 PKS
  note: type I PKS
  modules and substrates: A3 malonyl-CoA; 4 malonyl-CoA
  domain order (lower case is inactive): KS - AT - DH - KR - ACP - KS - AT - DH - ER - KR - ACP
  PMID 16793515: Genetic characterization of the chlorothricin gene cluster as a model for spirotetronate antibiotic biosynthesis. (Chem Biol. , 2006) Curator's comment: chlorothricin(CHL) gene clusterに関する文献。 chlA2(3,955 aa): typeI PKS: KS-AT-DH-KR-ACP-KS-AT-DH-ER-KR-ACP chlorothricin(CHL)を合成するPKSをコードする。
- chlE2 (Chth_00280, DQ116941 57522-58718, +): putative cytochrome P450. 3.3 modification reduction
- chlA3 (Chth_00290, DQ116941 58888-76044, +): polyketide synthase. 1.1 PKS
  note: type I PKS
  modules and substrates: A5 malonyl-CoA; 6 malonyl-CoA; 7 malonyl-CoA
  domain order (lower case is inactive): KS - AT - DH - ER - KR - ACP - KS - AT - DH - KR - ACP - KS - AT - DH - KR - ACP
  PMID 16793515: Genetic characterization of the chlorothricin gene cluster as a model for spirotetronate antibiotic biosynthesis. (Chem Biol. , 2006) Curator's comment: chlorothricin(CHL) gene clusterに関する文献。 chlA3(5,718 aa): typeI PKS: KS-AT-DH-ER-KR-ACP-KS-AT-DH-KR-ACP-KS-AT-DH-KR-ACP chlorothricin(CHL) を合成するPKSをコードする。
- chlA4 (Chth_00300, DQ116941 76074-81635, +): polyketide synthase. 1.1 PKS
  note: type I PKS
  modules and substrates: A8 malonyl-CoA
  domain order (lower case is inactive): KS - AT - dh - KR - ACP
  PMID 16793515: Genetic characterization of the chlorothricin gene cluster as a model for spirotetronate antibiotic biosynthesis. (Chem Biol. , 2006) Curator's comment: chlorothricin(CHL) gene clusterに関する文献。 chlA4(1,853 aa): typeI PKS: KS-AT-dh-KR-ACP chlorothricin(CHL) を合成するPKSをコードする。 ChlA4のmodule 8にあるDH domainは、conserved motifs内のE, D等の酸性アミノ酸残基がQ, G等の中性アミノ酸残基で置換されているのでinactiveであると考えられる。産物構造的にも必要とされない。
- chlA5 (Chth_00310, DQ116941 81667-93477, +): polyketide synthase. 1.1 PKS
  note: type I PKS
  modules and substrates: A9 malonyl-CoA; 10 methylmalonyl-CoA
  domain order (lower case is inactive): KS - AT - DH - ER - KR - ACP - KS - AT - DH - KR - ACP
  PMID 16793515: Genetic characterization of the chlorothricin gene cluster as a model for spirotetronate antibiotic biosynthesis. (Chem Biol. , 2006) Curator's comment: chlorothricin(CHL) gene clusterに関する文献。 chlA5(3,936 aa): typeI PKS: KS-AT-DH-ER-KR-ACP-KS-AT-DH-KR-ACP chlorothricin(CHL)を合成するPKSをコードする。
- chlA6 (Chth_00320, DQ116941 93554-98305, +): polyketide synthase. 1.1 PKS
  note: type I PKS
  modules and substrates: A11 malonyl-CoA
  domain order (lower case is inactive): KS - AT - kr - ACP
  PMID 16793515: Genetic characterization of the chlorothricin gene cluster as a model for spirotetronate antibiotic biosynthesis. (Chem Biol. , 2006) Curator's comment: chlorothricin(CHL) gene clusterに関する文献。 chlA6(1,583 aa): typeI PKS: KS-AT-ACP chlorothricin(CHL) を合成するPKSをコードする。
- chlE3 (Chth_00330, DQ116941 98302-99798, +): putative oxidoreductase. 3.3 modification reduction
- chlL (Chth_00340, DQ116941 100441-99866, -): hypothetical protein. 5.4 hypothetical protein
- chlM (Chth_00350, DQ116941 100612-101739, +): putative acyltransferase. glyceroyl-CoA; 2.1 modification addition of extender units
- chlD1 (Chth_00360, DQ116941 101743-103698, +): glyceroyl-ACP biosynthesis protein 1,3-bisphospho-D-glycerate phosphatase/glyceroyltransferase. glyceroyl-CoA; 2.1 modification addition of extender units
- chlD2 (Chth_00370, DQ116941 103695-103922, +): acyl carrier protein. glyceroyl-CoA; 2.1 modification addition of extender units
- chlD3 (Chth_00380, DQ116941 103919-104734, +): putative acyltransferase. glyceroyl-CoA; 2.1 modification addition of extender units
- chlD4 (Chth_00390, DQ116941 104713-105801, +): hypothetical protein. glyceroyl-CoA; 2.1 modification addition of extender units
- orf36 (Chth_00400, DQ116941 106484-106089, -): hypothetical protein. 5.4 hypothetical protein
- orf37 (Chth_00410, DQ116941 110125-107684, -): putative helicase. 5.1 general function
- orf38 (Chth_00420, DQ116941 111268-110144, -): hypothetical protein. 5.4 hypothetical protein
- orf39 (Chth_00430, DQ116941 111967-111482, -): hypothetical protein. 5.4 hypothetical protein

PKS Type: A: TypeI modular, B: TypeI iterative
Starter Unit: A: malonyl-CoA, B: acetyl-CoA
Chain Length: A: 12, B: 4
Sugar Unit: D-olivose
Classification: Tetronic Acid Derivative
Activity: Antibacterial
Composition: C50H63ClO16, Chlorothricin

References
Cloning and characterization of a bacterial iterative type I polyketide synthase gene encoding the 6-methylsalicyclic acid synthase. Shao L, Qu XD, Jia XY, Zhao QF, Tian ZH, Wang M, Tang GL, Liu W. Biochem Biophys Res Commun. 345 (2006) 133-9, PMID 16677607
Genetic characterization of the chlorothricin gene cluster as a model for spirotetronate antibiotic biosynthesis. Jia XY, Tian ZH, Shao L, Qu XD, Zhao QF, Tang J, Tang GL, Liu W. Chem Biol. 13 (2006) 575-85, PMID 16793515
Cloning and characterization of the tetrocarcin A gene cluster from Micromonospora chalcea NRRL 11289 reveals a highly conserved strategy for tetronate biosynthesis in spirotetronate antibiotics. Fang J, Zhang Y, Huang L, Jia X, Zhang Q, Zhang X, Tang G, Liu W. J Bacteriol. 190 (2008) 6014-25, PMID 18586939
Dissection of two acyl-transfer reactions centered on acyl-S-carrier protein intermediates for incorporating 5-chloro-6-methyl-O-methylsalicyclic acid into chlorothricin. He QL, Jia XY, Tang MC, Tian ZH, Tang GL, Liu W. Chembiochem. 10 (2009) 813-9, PMID 19266533
Insights into bacterial 6-methylsalicylic acid synthase and its engineering to orsellinic acid synthase for spirotetronate generation. Ding W, Lei C, He Q, Zhang Q, Bi Y, Liu W. Chem Biol. 17 (2010) 495-503, PMID 20534347
Coordinative Modulation of Chlorothricin Biosynthesis by Binding of the Glycosylated Intermediates and End Product to a Responsive Regulator ChlF1. Li Y, Li J, Tian Z, Xu Y, Zhang J, Liu W, Tan H. J Biol Chem. 291 (2016) 5406-17, PMID 26750095
Insights into 6-Methylsalicylic Acid Bio-assembly by Using Chemical Probes. Parascandolo JS, Havemann J, Potter HK, Huang F, Riva E, Connolly J, Wilkening I, Song L, Leadlay PF, Tosin M. Angew Chem Int Ed Engl. 55 (2016) 3463-7, PMID 26833898